A KEGG ortholog group

[Reactions catalysed]
ATP + 7,8-Diaminononanoate + CO2 <=> ADP + Orthophosphate + Dethiobiotin (R03182)
7,8-Diaminononanoate + CO2 <=> 8-Amino-7-(carboxyamino)nonanoate (R12933)
8-Amino-7-(carboxyamino)nonanoate + ATP <=> Dethiobiotin + ADP + Orthophosphate (R12934)

[Pathways]
Biotin metabolism (map00780)
Metabolic pathways (map01100)
Biosynthesis of cofactors (map01240)

[Modules]
Biotin biosynthesis, pimeloyl-ACP/CoA => biotin (M00123)
Biotin biosynthesis, BioI pathway, long-chain-acyl-ACP => pimeloyl-ACP => biotin (M00573)
Biotin biosynthesis, BioW pathway, pimelate => pimeloyl-CoA => biotin (M00577)
Biotin biosynthesis, BioU pathway, pimeloyl-ACP/CoA => biotin (M00950)

[Functional classification]
Enzymes > 6. Ligases > 6.3  Forming carbon-nitrogen bonds > 6.3.3  Cyclo-ligases > 6.3.3.3  dethiobiotin synthase

The ortholog described above: dethiobiotin synthetase
KEGG ortholog K01935
Symbol: bioD
EC: 6.3.3.3

[Genes in model organisms]
Saccharomyces cerevisiae (budding yeast): BIO4
Escherichia coli K-12 MG1655: bioD, bidA
Bacillus subtilis subsp. subtilis 168: bioD
Mycobacterium tuberculosis H37Rv: bioD
Pseudomonas aeruginosa PAO1: bioD
Synechocystis sp. PCC 6803: dethiobiotin synthetase

[Cross-references]
COG: COG0132
GO: 0004141

[References]
Krell K and Eisenberg MA. The purification and properties of dethiobiotin synthetase. J Biol Chem 245:6558-66 (1970) PMID:4921568
